Pathway figure: Dendritic cell metabolism
Paper: Dendritic cell metabolism. Edward J. Pearce, et al. Nat Rev Immunol. ;15(1):18-29. PMC4495583, F1

Caption: The development of dendritic cells (DCs) from progenitor cells is associated with mitochondrial biogenesis, which is driven by peroxisome proliferator-activated receptor-γ (PPARγ) co-activator 1α (PGC1α) and promoted by PPARγ, mammalian target of rapamycin (mTOR) and MYC. Differentiated DCs populate their niches as immature DCs. Immature DCs use fatty acid oxidation as a core metabolic process. Activation of DCs by Toll-like receptor (TLR) agonists leads to a rapid increase in flux through glycolysis and the associated pentose phosphate pathway, with an accompanying increase in spare respiratory capacity and fatty acid synthesis. These metabolic changes are initiated by a pathway downstream of TLRs that involves AKT, TANK-binding kinase 1 (TBK1), inhibitor of nuclear factor-κB kinase subunit-ε (IKKε) and hexokinase 2 (HK2), and they are crucial for DC activation. After being activated, DCs remain glycolytic. This process is essential for continued DC survival and is controlled by mTOR and hypoxia-inducible factor 1α (HIF1α). CDP, committed DC progenitor; OXPHOS, oxidative phosphorylation.
